a dicarboxylate(in) + sulfate(out) = a dicarboxylate(out) + sulfate(in)
Rhea reaction RHEA:76595

Left side:
- a dicarboxylate [dicarboxylic acid dianion] (inside): CHEBI:28965; formula C2O4R, charge -2; SMILES O=C([O-])*C(=O)[O-]
- sulfate (outside): CHEBI:16189; formula O4S, charge -2; SMILES O=S(=O)([O-])[O-]
Right side:
- a dicarboxylate [dicarboxylic acid dianion] (outside): CHEBI:28965; formula C2O4R, charge -2; SMILES O=C([O-])*C(=O)[O-]
- sulfate (inside): CHEBI:16189; formula O4S, charge -2; SMILES O=S(=O)([O-])[O-]
Reaction SMILES (left to right): O=C([O-])*C(=O)[O-].O=S(=O)([O-])[O-]>>O=C([O-])*C(=O)[O-].O=S(=O)([O-])[O-]
Status: approved, transport across a membrane, chemically balanced.
General form of 13 reaction(s):
- (S)-malate(in) + sulfate(out) = (S)-malate(out) + sulfate(in) (RHEA:71615)
- oxalate(in) + sulfate(out) = oxalate(out) + sulfate(in) (RHEA:72275)
- malonate(in) + sulfate(out) = malonate(out) + sulfate(in) (RHEA:73195)
- maleate(in) + sulfate(out) = maleate(out) + sulfate(in) (RHEA:73199)
- (3S)-citramalate(in) + sulfate(out) = (3S)-citramalate(out) + sulfate(in) (RHEA:73223)
- (3R)-citramalate(in) + sulfate(out) = (3R)-citramalate(out) + sulfate(in) (RHEA:73227)
- L-aspartate(in) + sulfate(out) = L-aspartate(out) + sulfate(in) (RHEA:73395)
- D-aspartate(in) + sulfate(out) = D-aspartate(out) + sulfate(in) (RHEA:73399)
- (S,S)-tartrate(in) + sulfate(out) = (S,S)-tartrate(out) + sulfate(in) (RHEA:73407)
- sulfate(out) + succinate(in) = sulfate(in) + succinate(out) (RHEA:73411)
- (2S)-2-isopropylmalate(in) + sulfate(out) = (2S)-2-isopropylmalate(out) + sulfate(in) (RHEA:76343)
- (2R,3S)-3-isopropylmalate(in) + sulfate(out) = (2R,3S)-3-isopropylmalate(out) + sulfate(in) (RHEA:76347)
- oxaloacetate(in) + sulfate(out) = oxaloacetate(out) + sulfate(in) (RHEA:76351)

Enzymes curated in Swiss-Prot (10 proteins, 7 organisms):
- Bos taurus (Bovine): SLC25A34, Solute carrier family 25 member 34 (Q3SZK0; by similarity); SLC25A35, Solute carrier family 25 member 35 (Q58DS3; by similarity)
- Danio rerio (Zebrafish) (Brachydanio rerio): slc25a35, Solute carrier family 25 member 35 (A3KPP4; by similarity)
- Homo sapiens (Human): SLC25A35, Solute carrier family 25 member 35 (Q3KQZ1; curator inference; PMID:18682385); SLC25A34, Solute carrier family 25 member 34 (Q6PIV7; curator inference; PMID:18682385)
- Mus musculus (Mouse): Slc25a34, Solute carrier family 25 member 34 (A2ADF7; by similarity); Slc25a35, Solute carrier family 25 member 35 (Q5SWT3; by similarity)
- Rattus norvegicus (Rat): Slc25a34, Solute carrier family 25 member 34 (Q5XIF9; by similarity)
- Saccharomyces cerevisiae (strain ATCC 204508 / S288c) (Baker's yeast): OAC1, Mitochondrial oxaloacetate transport protein (P32332; curator inference; PMID:18682385)
- Schizosaccharomyces pombe (strain 972 / ATCC 24843) (Fission yeast): oac1, Mitochondrial oxaloacetate transport protein (Q9UTN1; by similarity)

Literature: PMID:18682385
